Organism: Saccharomyces cerevisiae S288C
Source: YHTP2008, clusters from affinity purification and mass spectrometry

Subunits:
PYC1
PYC2

Complex: High-throughput cluster 242